Curated chemical-gene interactions, Comparative Toxicogenomics Database
Organism: Microgadus tomcod

The compound results in increased expression of mRNA:
- CYP1A (PMID 16313980)
- CYP1A1 (PMID 11337864)

The compound binds to protein:
- AHR2 (PMID 21330491)

The compound binds to protein alternative form:
- AHR2 (PMID 21330491)

Compound: Tetrachlorodibenzodioxin (MeSH D013749)
